Reaction: NAD(P) + serotonin + H2O = NAD(P)H + O2 + tryptamine
Not balanced or not checked.
Compounds:
- NAD(P) (MNXM137; metacycM:NAD-P-OR-NOP), C21H25N7O14P2*, charge -1, SMILES [*]O[C@@H]1[C@H](O)[C@@H](COP(=O)([O-])OP(=O)([O-])OC[C@H]2O[C@@H]([N+]3=CC=CC(C(N)=O)=C3)[C@H](O)[C@@H]2O)O[C@H]1N1C=NC2=C(N)N=CN=C21
- serotonin (MNXM357; chebi:350546), C10H13N2O, charge 1, SMILES [NH3+]CCC1=CNC2=C1C=C(O)C=C2
- H2O (WATER; mnx:WATER), H2O, charge 0, SMILES [H]O[H]
- NAD(P)H (MNXM162231; metacycM:NADH-P-OR-NOP), C21H26N7O14P2*, charge -2, SMILES [*]O[C@@H]1[C@H](O)[C@@H](COP(=O)([O-])OP(=O)([O-])OC[C@H]2O[C@@H](N3C=CCC(C(N)=O)=C3)[C@H](O)[C@@H]2O)O[C@H]1N1C=NC2=C1N=CN=C2N
- O2 (MNXM735438; chebi:15379), O2, charge 0, SMILES O=O
- tryptamine (MNXM806; chebi:57887), C10H13N2, charge 1, SMILES [NH3+]CCC1=CNC2=CC=CC=C12

The same reaction in each source database:
- ModelSEED: O2 + H+ + Tryptamine + NADH-P-OR-NOP = H2O + Serotonin + NAD-P-OR-NOP

Names: RXN-8707.c; RXN-8707.r
EC numbers: 1.14.13.-
Source identifiers: ModelSEED rxn25087, ModelSEED rxn25090
MetaNetX MNXR177288
